Acetyl-CoA biosynthesis in Pseudothermotoga lettingae (strain ATCC BAA-301 / DSM 14385 / NBRC 107922 / TMO) (Thermotoga lettingae)

Class: Metabolic intermediate biosynthesis

Sub-pathway: acetyl-CoA from acetate
Step 1 of 2: Acetate kinase, gene ackA (Tlet_0293), UniProt A8F3X9, EC 2.7.2.1
  acetate + ATP = acetyl phosphate + ADP [RHEA:11352]
  Cofactors: Mg(2+), Mn(2+)
  Location: Cytoplasm
  Function: Catalyzes the formation of acetyl phosphate from acetate and ATP. Can also catalyze the reverse reaction.
  Evidence for the pathway: by sequence model
